Changes in transcripts related to phenylpropanoid metabolism in response to aphid feeding in susceptible plants
Transcriptional and Chemical Changes in Soybean Leaves in Response to Long-Term Aphid Colonization. Jessica D. Hohenstein, et al. Front Plant Sci. 2019;10:310. PMC6424911, F4

Changes in transcripts related to phenylpropanoid metabolism in response to aphid feeding in susceptible plants. A subset of the phenylpropanoid pathway is shown, with enzyme abbreviations in gray font. Each circle represents a soybean gene and its microarray result is depicted by its color hue, color saturation, and size. Genes whose results meet relaxed DE criteria (| fold| ≥ 2, p ≤ 0.05) are shown in blue (suppressed) or yellow (induced). If a gene’s results fail to meet the relaxed criteria then they are represented by a small white circle with a gray outline. Color intensity indicates statistical confidence and circle size indicates fold change.

Text mining of the figure suggests these Homo sapiens genes: CAD, COMT, PTS
